Organism: Homo sapiens
Source: UniProt family, family

Members (5):
- CHTF18, RFC2, RFC3, RFC4, RFC5

Category: Activator 1 small subunits